# CD36, CD36 molecule (thrombospondin receptor) (Homo sapiens)

Lipid-related gene in the LIPID MAPS Proteome Database (LMP002284). Gene ID 948. UniProt P16671.

Synonyms: BDPLT10; CHDS7; FAT; GP3B; GP4; GPIV; PASIV; SCARB3
Map Location: 7q11.2
Summary: The protein encoded by this gene is the fourth major glycoprotein of the platelet surface and serves as a receptor for thrombospondin in platelets and various cell lines. Since thrombospondins are widely distributed proteins involved in a variety of adhesive processes, this protein may have important functions as a cell adhesion molecule. It binds to collagen, thrombospondin, anionic phospholipids and oxidized LDL. It directly mediates cytoadherence of Plasmodium falciparum parasitized erythrocytes and it binds long chain fatty acids and may function in the transport and/or as a regulator of fatty acid transport. Mutations in this gene cause platelet glycoprotein deficiency. Multiple alternatively spliced transcript variants have been found for this gene. [provided by RefSeq, Feb 2014]
KEGG pathways: AMPK signaling pathway; Fat digestion and absorption
GO function: high-density lipoprotein particle binding (IEA); lipoteichoic acid receptor activity (IEA); low-density lipoprotein particle binding (IEA); low-density lipoprotein receptor activity (IEA)
GO process: apoptotic cell clearance (IEA); cell adhesion (IEA); cell surface receptor signaling pathway (IEA); cellular response to bacterial lipopeptide (IEA); cellular response to hydroperoxide (IEA); cellular response to lipopolysaccharide (IEA); cellular response to lipoteichoic acid (IEA); cholesterol transport (IEA); defense response to Gram-positive bacterium (IEA); lipid storage (IEA); lipoprotein transport (IEA); low-density lipoprotein particle clearance (IEA); low-density lipoprotein particle mediated signaling (IEA); negative regulation of growth of symbiont in host (IEA); negative regulation of transcription factor import into nucleus (IEA); negative regulation of transcription from RNA polymerase II promoter (IEA); phagocytosis, recognition (IEA); positive regulation of blood coagulation (IEA); positive regulation of blood microparticle formation (IEA); positive regulation of cholesterol storage (IEA); positive regulation of I-kappaB kinase/NF-kappaB signaling (IEA); positive regulation of interleukin-12 production (IEA); positive regulation of interleukin-6 production (IEA); positive regulation of macrophage cytokine production (IEA); positive regulation of macrophage derived foam cell differentiation (IEA); positive regulation of MAPK cascade (IEA); positive regulation of peptidyl-tyrosine phosphorylation (IEA); positive regulation of phagocytosis, engulfment (IEA); positive regulation of reactive oxygen species metabolic process (IEA); positive regulation of tumor necrosis factor production (IEA); regulation of removal of superoxide radicals (IEA); response to stilbenoid (IEA)
GO component: collagen trimer (IEA); external side of plasma membrane (IEA); Golgi apparatus (IEA); integral component of membrane (IEA); membrane raft (IEA)
Domains: Adhesion molecule CD36; CD36 antigen